Regulated entity: WNT7B
Type: protein
Organism: Homo sapiens
Identifier: P56706
Protein name: Protein Wnt-7b

Curated causal relations that act on it:
- SOSTDC1 (Sclerostin domain-containing protein 1) down-regulates the activity of WNT7B (indirect).
  Evidence (PMID 22829579; Mus musculus): Our laboratory identified an almost twofold upregulation of sclerostin domain-containing 1 (Sostdc1; also referred to as WISE, USAG-1, ectodin), a dual Bmp/Wnt inhibitor, in postnatal day (P)1 pancreata from transgenic mice misexpressing hepatocyte nuclear factor (Hnf)6 in islet endocrine cells.
- hsa-miR-329-5p (microRNA) represses the expression of WNT7B by post transcriptional regulation.
  Evidence (PMID 25351956; Homo sapiens, OECM-1 cell): Downregulated miR329 and miR410 Promote the Proliferation and Invasion of Oral Squamous Cell Carcinoma by Targeting Wnt-7b.  miR329 and miR410 directly target Wnt-7b.
- hsa-miR-410-5p (microRNA) represses the expression of WNT7B by post transcriptional regulation.
  Evidence (PMID 25351956; Homo sapiens, OECM-1 cell): Downregulated miR329 and miR410 Promote the Proliferation and Invasion of Oral Squamous Cell Carcinoma by Targeting Wnt-7b.  miR329 and miR410 directly target Wnt-7b.